Pathway figure: Insights on Metabolic Reprogramming and Its Therapeutic Potential in Acute Leukemia
Paper: Insights on Metabolic Reprogramming and Its Therapeutic Potential in Acute Leukemia. Ludovica Di Martino, et al. Int J Mol Sci. 2021 Aug;22(16):8738. PMC8395761, F2
Text mining of the figure suggests these Homo sapiens genes: TET2, GLS, BCAT1, EZH2, MTOR
Text mining of the figure suggests these Mus musculus genes: pf, Pv, Tet2, mct1, Gls, Bcat1, Ezh2, Mtor

Caption: Oncogenic functions of BCAT1 are highly dependent on mutational and cellular context. (A) In AML, LICs showing high expression of BCAT1 but low levels of EZH2 (IDH1/2wt, TET2wt, EZH2wt genotype), BCAT1 catalyzes BCAA deamination with depletion of α-KG. This leads to a reduced activity of α-KG-dependent histone and DNA demethylases and α-KG-dependent dioxygenases with DNA hypermethylation and stabilization of HIF-1α; (B) In the transition from myeloproliferative diseases (MPN; PV, ETP, PF) to acute leukemia, EZH2 loss reactivates BCAT1 expression, while oncogenic RAS (NrasG12D) increases glutamine (Gln) uptake and consumption. This leads to enhanced BCAT1-catalyzed BCKA reamination to BCAAs and subsequent mTORC1 activation. The activity of α-KG-dependent enzymes is also enhanced as well as Glu-dependent processes such as nucleotide synthesis, redox balance, and protein synthesis. All these events contribute to myeloid transformation. Solid arrows indicate the activity of the pathway, dashed lines indicate inhibited or weak activities. GLS: glutaminase; Gln: glutamine; Glu: glutamate; BCAAs: branched chain amino acids; BCKA: branched chain α-keto acids; α-KG: apha-ketoglutarate; TET2: Ten-eleven translocation 2 demethylase; mTOR: Mammalian target of rapamycin; NEAA: non-essential amino acids; LICs: leukemia-initiating cells; PV: polycythemia vera; ETP: essential thrombocytopenia; PF: primary myelofibrosis.
